# IL26
Organism: Mus musculus

Receptors in cell-cell communication lists:
Il20ra (Interleukin-20 receptor subunit alpha): listed by Yuzwa 2016